C2x-C4a:N2x+*-*+O4a:C1y-C1c; N2x-N1a:C2x-*:C1y-C1c
KEGG reaction class RC01156 (atom-type changes at the reaction centre, the different atoms and the matched atoms)

## Substrate-product pairs
  L-1-Pyrroline-3-hydroxy-5-carboxylate / L-4-Hydroxyglutamate semialdehyde

## Reactions
  L-1-Pyrroline-3-hydroxy-5-carboxylate + H2O <=> L-4-Hydroxyglutamate semialdehyde (R04443)

## Pathways
  Arginine and proline metabolism (rn00330)
  Metabolic pathways (rn01100)
